MNXR184329: glycyl endopeptidase

Reaction: H(+) + N-Terminal amino acid + Peptide-with-C-terminal-Glycine = Peptide-with-internal-glycine + H2O
Mass and charge balanced.
Compounds:
- H(+) (MNXM1; mnx:PROTON), H, charge 1, SMILES [H+]
- N-Terminal amino acid (MNXM729030; keggC:C01076), C2H3NO*2, charge 0, SMILES [*]C(=O)[C@H]([*])N
- Peptide-with-C-terminal-Glycine (MNXM744218; seedM:cpd36375), C4H6N2O3*2, charge 0, SMILES [*][NH2+][C@@H]([*])C(=O)NCC(=O)[O-]
- Peptide-with-internal-glycine (MNXM744208; seedM:cpd36302), C6H8N3O3*4, charge 1, SMILES [*][NH2+][C@@H]([*])C(=O)NCC(=O)N[C@@H]([*])C([*])=O
- H2O (WATER; mnx:WATER), H2O, charge 0, SMILES [H]O[H]
EC numbers: 3.4.22.25 (glycyl endopeptidase)

The same reaction in each source database:
- ModelSEED rxn41944: H2O + Peptide-with-internal-glycine = N-Terminal amino acid + Peptide-with-C-terminal-Glycine
